hexabromobenzene
Danio rerio, Comparative Toxicogenomics Database, MeSH C017363

Interactions in context:
- [2,2',3,4,4',5',6-heptabromodiphenyl ether co-treated with hexabromocyclododecane co-treated with tetrabromobisphenol A co-treated with tetrabromobisphenol-S-bis(2,3-dibromopropyl ether) co-treated with hexabromobenzene] results in decreased expression of ACO1 protein (PMID 18258299)
- [2,2',3,4,4',5',6-heptabromodiphenyl ether co-treated with hexabromocyclododecane co-treated with tetrabromobisphenol A co-treated with tetrabromobisphenol-S-bis(2,3-dibromopropyl ether) co-treated with hexabromobenzene] results in decreased expression of ALDH6A1 protein (PMID 18258299)
- [2,2',3,4,4',5',6-heptabromodiphenyl ether co-treated with hexabromocyclododecane co-treated with tetrabromobisphenol A co-treated with tetrabromobisphenol-S-bis(2,3-dibromopropyl ether) co-treated with hexabromobenzene] results in increased expression of ALDH6A1 protein (PMID 18258299)
- [2,2',3,4,4',5',6-heptabromodiphenyl ether co-treated with hexabromocyclododecane co-treated with tetrabromobisphenol A co-treated with tetrabromobisphenol-S-bis(2,3-dibromopropyl ether) co-treated with hexabromobenzene] results in decreased expression of ALDH8A1 protein (PMID 18258299)
- [2,2',3,4,4',5',6-heptabromodiphenyl ether co-treated with hexabromocyclododecane co-treated with tetrabromobisphenol A co-treated with tetrabromobisphenol-S-bis(2,3-dibromopropyl ether) co-treated with hexabromobenzene] results in increased expression of BHMT protein (PMID 18258299)
- [2,2',3,4,4',5',6-heptabromodiphenyl ether co-treated with hexabromocyclododecane co-treated with tetrabromobisphenol A co-treated with tetrabromobisphenol-S-bis(2,3-dibromopropyl ether) co-treated with hexabromobenzene] results in decreased expression of ENO3 protein (PMID 18258299)
- [2,2',3,4,4',5',6-heptabromodiphenyl ether co-treated with hexabromocyclododecane co-treated with tetrabromobisphenol A co-treated with tetrabromobisphenol-S-bis(2,3-dibromopropyl ether) co-treated with hexabromobenzene] results in increased expression of ENO3 protein (PMID 18258299)
- [2,2',3,4,4',5',6-heptabromodiphenyl ether co-treated with hexabromocyclododecane co-treated with tetrabromobisphenol A co-treated with tetrabromobisphenol-S-bis(2,3-dibromopropyl ether) co-treated with hexabromobenzene] results in increased expression of FTCD protein (PMID 18258299)
- [2,2',3,4,4',5',6-heptabromodiphenyl ether co-treated with hexabromocyclododecane co-treated with tetrabromobisphenol A co-treated with tetrabromobisphenol-S-bis(2,3-dibromopropyl ether) co-treated with hexabromobenzene] results in decreased expression of HPDA protein (PMID 18258299)
- [2,2',3,4,4',5',6-heptabromodiphenyl ether co-treated with hexabromocyclododecane co-treated with tetrabromobisphenol A co-treated with tetrabromobisphenol-S-bis(2,3-dibromopropyl ether) co-treated with hexabromobenzene] results in decreased expression of NQO1 protein (PMID 18258299)
- [2,2',3,4,4',5',6-heptabromodiphenyl ether co-treated with hexabromocyclododecane co-treated with tetrabromobisphenol A co-treated with tetrabromobisphenol-S-bis(2,3-dibromopropyl ether) co-treated with hexabromobenzene] results in increased expression of PRDX2 protein (PMID 18258299)
- [2,2',3,4,4',5',6-heptabromodiphenyl ether co-treated with hexabromocyclododecane co-treated with tetrabromobisphenol A co-treated with tetrabromobisphenol-S-bis(2,3-dibromopropyl ether) co-treated with hexabromobenzene] results in increased expression of PRDX6 protein (PMID 18258299)
- [2,2',3,4,4',5',6-heptabromodiphenyl ether co-treated with hexabromocyclododecane co-treated with tetrabromobisphenol A co-treated with tetrabromobisphenol-S-bis(2,3-dibromopropyl ether) co-treated with hexabromobenzene] results in decreased expression of TFA protein (PMID 18258299)
- [2,2',3,4,4',5',6-heptabromodiphenyl ether co-treated with hexabromocyclododecane co-treated with tetrabromobisphenol A co-treated with tetrabromobisphenol-S-bis(2,3-dibromopropyl ether) co-treated with hexabromobenzene] results in increased expression of TKT protein (PMID 18258299)
